Kinetic measurements of one enzymatic reaction
Pyrobaculum aerophilum: 4-alpha-glucanotransferase (EC 2.4.1.25), PAE1209 (Q8ZXM0). Source: Amylomaltase of Pyrobaculum aerophilum IM2 produces thermoreversible starch gels (PMID 16151092).
  - forward direction; rate law Michaelis-Menten; recombinant; pH 6.7, 80 °C; Km(Maltohexaose) 0.0032 ± 0.001 M, concentration(Maltohexaose) 0 to 0.05 M, kcat/Km(Maltohexaose) 2800 M^-1 s^-1, kcat 8.9 ± 0.6 s^-1

Reaction: Maltohexaose + Maltohexaose <-> D-Glucose + Malto-oligosaccharide (SABIO-RK)
MetaNetX Reaction: MNXR130601